Pathway figure: PIWI-interacting RNAs in cancer: Biogenesis, function, and clinical significance
Paper: PIWI-interacting RNAs in cancer: Biogenesis, function, and clinical significance. Jie Yao, et al. Front Oncol. 2022;12:965684. PMC9539321, F1
Candidate Mus musculus genes, from OCR of the figure and alias matching: us, oh, Ago3

Caption: Biogenesis of piRNA: primary pathway and secondary pathway. In the primary pathway, piRNA forms a complex with PIWI proteins to mediate transposon silencing. In the secondary pathway, piRNA binds to Aub to produce secondary piRNA, while secondary piRNA binds to Ago3 to produce primary piRNA, and so the cycle continues.
